# biotin carboxylase
EC 6.3.4.14
Class: Ligases > Forming carbon-nitrogen bonds > Other carbon-nitrogen ligases
Systematic name: [biotin carboxyl-carrier protein]-biotin-N6-L-lysine:hydrogencarbonate ligase (ADP-forming)
Also called: accC (gene name); biotin-carboxyl-carrier-protein:carbon-dioxide ligase (ADP-forming)

[Reaction]
  ATP + [biotin carboxyl-carrier protein]-biotin-N6-L-lysine + hydrogencarbonate- = ADP + phosphate + [biotin carboxyl-carrier protein]-carboxybiotin-N6-L-lysine

[Reactions in KEGG]
  ATP + Holo-[carboxylase] + HCO3- <=> ADP + Orthophosphate + Carboxybiotin-carboxyl-carrier protein (R04385)

[Substrates]
  ATP; [biotin carboxyl-carrier protein]-biotin-N6-L-lysine; hydrogencarbonate

[Products]
  ADP; phosphate; [biotin carboxyl-carrier protein]-carboxybiotin-N6-L-lysine

[Comment]
  This enzyme, part of an acetyl-CoA carboxylase complex, acts on a biotin carboxyl-carrier protein (BCCP) that has been biotinylated by EC 6.3.4.15, biotin---[biotin carboxyl-carrier protein] ligase. In some organisms the enzyme is part of a multi-domain polypeptide that also includes the carrier protein (e.g. mycobacteria). Yet in other organisms (e.g. mammals) this activity is included in a single polypeptide that also catalyses the transfer of the carboxyl group from biotin to acetyl-CoA (see EC 6.4.1.2, acetyl-CoA carboxylase).

[Orthologs]
  acetyl-CoA carboxylase / biotin carboxylase 2 (ACACB, K01946): human ACACB
  acetyl-CoA/propionyl-CoA/long-chain acyl-CoA carboxylase, biotin carboxylase, biotin carboxyl carrier protein (bccA, pccA, K11263)
  acetyl-CoA carboxylase / biotin carboxylase 1 (ACACA, K11262): human ACACA, ACACB; budding yeast HFA1, ACC1; Arabidopsis ACC1, ACC2
  acetyl-CoA carboxylase, biotin carboxylase subunit (accC, K01961): Arabidopsis CAC2; E. coli accC

[History]
  EC 6.3.4.14 created 1976, modified 2014, modified 2018

[References]
  Dimroth P et al. Enzymatic carboxylation of biotin: molecular and catalytic properties of a component enzyme of acetyl CoA carboxylase. Proc Natl Acad Sci U S A 67:1353-60 (1970) PMID:4922289
  Norman E et al. Lipid synthesis in mycobacteria: characterization of the biotin carboxyl carrier  protein genes from Mycobacterium leprae and M. tuberculosis. J Bacteriol 176:2525-31 (1994) PMID:7909542
  Janiyani K et al. Function of Escherichia coli biotin carboxylase requires catalytic activity of both subunits of the homodimer. J Biol Chem 276:29864-70 (2001) PMID:11390406
  Chou CY et al. Crystal structure of biotin carboxylase in complex with substrates and implications for its catalytic mechanism. J Biol Chem 284:11690-7 (2009) PMID:19213731
  Broussard TC et al. Structural Analysis of Substrate, Reaction Intermediate, and Product Binding in Haemophilus influenzae Biotin Carboxylase. Biochemistry 54:3860-70 (2015) PMID:26020841
